Reaction: Periplasmic lipopolysaccharide group O:35 with a long O antigen polysaccharide (MNXM1092114) [side 1] = Periplasmic lipopolysaccharide group O:35 with a long O antigen polysaccharide (MNXM1092114) [side 2]
Mass and charge balanced. Transport between compartments.
Compounds:
- Periplasmic lipopolysaccharide group O:35 with a long O antigen polysaccharide (MNXM1092114; biggM:LPS35__L)

The same reaction in each source database:
- BiGG: Periplasmic lipopolysaccharide group O:35 with a long O antigen polysaccharide [model boundary] = Periplasmic lipopolysaccharide group O:35 with a long O antigen polysaccharide [extracellular]
- BiGG: Periplasmic lipopolysaccharide group O:35 with a long O antigen polysaccharide [extracellular] = Periplasmic lipopolysaccharide group O:35 with a long O antigen polysaccharide [periplasm]

Names: Lipopolysaccharide with a long O-antigenconsisting of 15 repeat unitsgroup O:35 export; Lipopolysaccharide with long O-antigen consisting of 25 repeat units group O:35 lpt translocase via ATP binding cassette

Source identifiers: BiGG EX_LPS35__L_e, BiGG LPS35TL
MetaNetX MNXR156500
